Causal activity model. Organism: Saccharomyces cerevisiae S288C.

Other statements:
- YIP3 (located in Golgi apparatus) [direct assay: PMID 16002643]
- YIP3 (located in endoplasmic reticulum) [direct assay: PMID 16002643]
- YIP3 (located in membrane) [match to sequence model: PMID 11785952]

Gene products: YIP3

Model: enabled by YIP3 Scer